Ligand: CD81
Organism: Homo sapiens
Protein name: CD81 antigen

Receptors in cell-cell communication lists:
1. CD37 (Leukocyte antigen CD37): listed by Cellinker (via LIANA)
2. CLDN1 (Claudin-1): listed by Cellinker (via LIANA)
3. CLDN12 (Claudin-12): listed by Cellinker (via LIANA)
4. CLDN6 (Claudin-6): listed by Cellinker (via LIANA)
5. CLDN9 (Claudin-9): listed by Cellinker (via LIANA)
6. GPC3 (Glypican-3): listed by Baccin 2019 (via LIANA); most lists have ligand and receptor the other way round
7. KIT (Mast/stem cell growth factor receptor Kit): listed by Cellinker (via LIANA)